Target: ZZEF1
Organism: Homo sapiens
Identifier: O43149
Protein name: Zinc finger ZZ-type and EF-hand domain-containing protein 1

Regulation collected from pathway and interaction resources:
1. Signalling regulators without a cited paper, each activates ZZEF1: CDC14B, FZR1 [Wang]
2. Binding partners, no direction known: HSPB3 [HPRD, SPIKE; PMID 16169070]; PHYHIP [HPRD, SPIKE; PMID 16169070]; PTPN4 [HPRD, SPIKE; PMID 16169070]; SKIL [HPRD, SPIKE; PMID 15231748]

Intercellular roles and location: intracellular, transmembrane
NetPath pathways: Thymic stromal lymphopoietin (TSLP)